Regulon: XylR regulon
Organism: Paenibacillus sp. JDR-2
Source: RegPrecise 3
Regulator type: Transcription factor
Regulation mode: repressor
Size: 3 genes in 2 operons
Method: comparative genomics reconstruction; positions are relative to the first gene's start codon
Biological process: Xylose utilization
Effector: Xylose
Regulator family: ROK
Regulator locus tag: Pjdr2_5182
Regulog: XylR - Bacillales

Regulated operons:
- xylR. Site: AGTTTGTCTATTAAACAAACTAAGT at -113 (score 6.7). Genes: xylR (Pjdr2_5182): Transcriptional repressor of the xylose metabolism, ROK family.
- xylA-xylB. Site: AGTTTGTTTAATAGACAAACTAAGT at -123 (score 6.7). Genes: xylA (Pjdr2_5159): Xylose isomerase (EC 5.3.1.5); xylB (Pjdr2_5158): Xylulose kinase (EC 2.7.1.17).
